Organism: Mus musculus

Ligands in cell-cell communication lists:
- Npy (Pro-neuropeptide Y): listed by CellChatDB v2, ConnectomeDB2025, LIANA mouse consensus, OmniPath ligrecextra; NPY signalling; secreted signaling; KEGG: mmu04080; inferred from the human pair; PMID 17240481
- Ppy (Pancreatic polypeptide prohormone): listed by CellChatDB v2, LIANA mouse consensus, OmniPath ligrecextra; NPY signalling; secreted signaling; KEGG: mmu04080
- Pyy (Peptide YY): listed by CellChatDB v2, LIANA mouse consensus; NPY signalling; secreted signaling; KEGG: mmu04080
- Adcyap1 (Pituitary adenylate cyclase-activating polypeptide): listed by NicheNet v1; predicted
- Adm (Pro-adrenomedullin): listed by NicheNet v1; predicted
- Adm2 (Protein ADM2): listed by NicheNet v1; predicted
- Avp (Vasopressin-neurophysin 2-copeptin): listed by NicheNet v1; predicted
- Calca (Calcitonin gene-related peptide 1): listed by NicheNet v1; predicted
- Calcb (Calcitonin gene-related peptide 2): listed by NicheNet v1; predicted
- Cck (Cholecystokinin): listed by ConnectomeDB2025; PMID 35605991
- Cga (Glycoprotein hormones alpha chain): listed by NicheNet v1; predicted
- Crh (Corticotropin-releasing hormone): listed by NicheNet v1; predicted
- Fshb (Follitropin subunit beta): listed by NicheNet v1; predicted
- Gcg (Pro-glucagon): listed by NicheNet v1; predicted
- Ghrh (Somatoliberin): listed by NicheNet v1; predicted
- Gip (Gastric inhibitory polypeptide): listed by NicheNet v1; predicted
- H3BK86: listed by OmniPath ligrecextra
- Iapp (Islet amyloid polypeptide): listed by NicheNet v1; predicted
- Insl3 (Insulin-like 3): listed by NicheNet v1; predicted
- Lhb (Lutropin subunit beta): listed by NicheNet v1; predicted
- Pcsk1n (ProSAAS): listed by ConnectomeDB2025; PMID 35605991
- Pomc (Pro-opiomelanocortin): listed by NicheNet v1; predicted
- Pth (Parathyroid hormone): listed by NicheNet v1; predicted
- Pthlh (Parathyroid hormone-related protein): listed by NicheNet v1; predicted
- Rln1 (Prorelaxin 1): listed by NicheNet v1; predicted
- Rln3 (Relaxin-3): listed by NicheNet v1; predicted
- Sct (Secretin): listed by NicheNet v1; predicted
- Tshb (Thyrotropin subunit beta): listed by NicheNet v1; predicted
- Vip (VIP peptides): listed by NicheNet v1; predicted

Receptor: Gpr83
Protein name: G protein-coupled receptor 83